Hydrogen Peroxide
Potamopyrgus antipodarum, Comparative Toxicogenomics Database, MeSH D006861

Effects on cell and tissue processes:
- Hydrogen Peroxide results in increased cellular response to DNA damage stimulus, in Embryonic Structures, Cells, Cultured (PMID 22717255)
